# AT3G18620, DHHC-type zinc finger family protein (Arabidopsis thaliana)

Lipid-related gene in the LIPID MAPS Proteome Database (LMP011145). Gene ID 821393. UniProt Q9LIH7.

Alternate names: DHHC-type zinc finger family protein
EC Number: 2.3.1.225
Catalytic Activity: Palmitoyl-CoA + [protein]-L-cysteine = [protein]-S-palmitoyl-L-cysteine + CoA.
Function: S-acyltransferase involved in protein lipid modification. {ECO:0000269 PubMed:22968831, ECO:0000269 Ref.4}.
Similarity: Belongs to the DHHC palmitoyltransferase family. {ECO:0000305}.
Similarity: Contains 1 DHHC-type zinc finger. {ECO:0000255 PROSITE-ProRule:PRU00067}.
Subcellular Location: Vacuole membrane {ECO:0000305}; Multi-pass membrane protein {ECO:0000305}.
GO function: protein-cysteine S-palmitoyltransferase activity (IEA); zinc ion binding (IEA)
GO component: integral component of membrane (IEA); vacuole (IEA)
Domains: Zinc finger, DHHC-type, palmitoyltransferase